Text mining of the figure suggests these Homo sapiens genes: KEAP1, RXRA, RBX1, CDH6, MAF

Caption: (A). Nrf2 protein comprises seven conserved area domains Neh1 to Neh7. Neh1 domain is a CNC-bZIP domain which allows Nrf2 to bind ARE through interaction with other factors like small musculoaponeurotic fibrosarcoma (sMAF). The Neh2 domain negatively controls the Nrf2 through its DLG and ETGE motifs. The Neh3 domain recruits chromo-ATPase/helicase DNA-binding protein family member CDH6. The Neh4 and Neh5 domains can interact with the CH3 domain of cyclic adenosine monophosphate (cAMP) response element binding protein (CREB)-binding protein. The Neh6 domain has two motifs, DSGIS and DSAPGS of β-transducin repeat-containing protein (β-TrCP). Neh7 domain interacts with retinoic X receptor alpha (RXR-α). (B). Keap1 protein comprises five domains such as N-terminal region (NTR), Bric-a-Brac domain (BTB), a cysteine-rich intervening region (IVR), Kelch domain, and carboxy-terminal region (CTR). Neh, Nrf2-ECH homology; CNC, cap ‘‘n’’ collar; bZIP, basic-region leucine zipper; Nrf2, nuclear factor E2-related factor 2; RXR-α, retinoid X receptor α; Keap1, Kelch-like ECH associated protein 1. (C). A scheme of the Nrf2 signaling pathway
Paper: Unleashing the Potential of Nrf2: A Novel Therapeutic Target for Pulmonary Vascular Remodeling. Qin Fang, et al. Antioxidants (Basel). 2023 Nov;12(11). PMC10669195, F1
Pathway figure: Unleashing the Potential of Nrf2: A Novel Therapeutic Target for Pulmonary Vascular Remodeling
